MNXR173592: 1-O-feruloyl-beta-D-glucose:amaranthin feruloyltransferase

Reaction: alpha-D-glucose + Celosianin II = Amaranthin + 1-O-[(E)-feruloyl]-beta-D-glucose
Mass and charge balanced.
Compounds:
- alpha-D-glucose (MNXM1105027; chebi:17925), C6H12O6, charge 0, SMILES OC[C@H]1O[C@H](O)[C@H](O)[C@@H](O)[C@@H]1O
- Celosianin II (MNXM1372465; seedM:cpd05449), C40H39N2O22, charge -3, SMILES COC1=CC(/C=C/C(=O)O[C@H]2[C@H](O[C@H]3[C@H](OC4=CC5=C(C=C4O)/[N+](=C/CC4=CC(C(=O)[O-])=N[C@H](C(=O)[O-])C4)[C@H](C(=O)[O-])C5)O[C@H](CO)[C@@H](O)[C@@H]3O)O[C@H](C(=O)[O-])[C@@H](O)[C@@H]2O)=CC=C1O
- Amaranthin (MNXM1371746; seedM:cpd05444), C30H31N2O19, charge -3, SMILES O=C([O-])C1=N[C@H](C(=O)[O-])CC(C/C=[N+]2/C3=CC(O)=C(O[C@@H]4O[C@H](CO)[C@@H](O)[C@H](O)[C@H]4O[C@@H]4O[C@H](C(=O)[O-])[C@@H](O)[C@H](O)[C@H]4O)C=C3C[C@H]2C(=O)[O-])=C1
- 1-O-[(E)-feruloyl]-beta-D-glucose (MNXM13920; chebi:81321), C16H20O9, charge 0, SMILES COC1=CC(/C=C/C(=O)O[C@@H]2O[C@H](CO)[C@@H](O)[C@H](O)[C@H]2O)=CC=C1O
EC numbers: 2.3.1.-

The same reaction in each source database:
- ModelSEED rxn15803 (1-O-feruloyl-beta-D-glucose:amaranthin feruloyltransferase; R08819): Amaranthin + 1-Feruloyl-D-glucose = Celosianin II + alpha-D-Glucose
